EC 1.1.1.1: alcohol dehydrogenase (BRENDA) (part 27 of 39)

Specific activity:
- activity of the 2 isozmyes with various substrates, overview; Acetobacter pasteurianus [Chinnawirotpisan 2003]
- wild-type and mutant enzymes; Pelophylax perezi [Rosell 2003]
- 0.01 µmol/min/mg (gene AdhE deletion mutant, cosubstrate NADH, pH 7.0, 55°C); Thermoanaerobacterium saccharolyticum [Lo 2015]
- 0.01 µmol/min/mg (wild type recombinant enzyme, from crude extract, at 65°C); Saccharolobus solfataricus [Ammendola 1995]
- 0.02 µmol/min/mg (mutant recombinant enzyme E97C, from crude extract, at 65°C); Saccharolobus solfataricus [Ammendola 1995]
- 0.03 µmol/min/mg (cofactor NADP+, pH 7.0, 30°C); Citrobacter sp. [Tsuji 2016a]
- 0.03 µmol/min/mg (crude extract, using benzylalcohol as substrate, at 65°C); Saccharolobus solfataricus [Chong 2007]
- 0.03 µmol/min/mg (gene AdhE deletion mutant, cosubstrate NADH, pH 7.0, 55°C); Acetivibrio thermocellus [Lo 2015]
- 0.05 µmol/min/mg (wild-type, cosubstrate NADPH, pH 7.0, 55°C); Acetivibrio thermocellus [Lo 2015]
- 0.07 µmol/min/mg (gene AdhE deletion mutant, cosubstrate NADPH, pH 7.0, 55°C); Acetivibrio thermocellus [Lo 2015]
- 0.092 µmol/min/mg (partially purified enzyme); Entamoeba histolytica [Avila 2002]
- 0.1 µmol/min/mg (isoenzyme 4); Rattus norvegicus [Julia 1987]
- 0.12 µmol/min/mg (isoenzyme 1); Rattus norvegicus [Julia 1987]
- 0.18 µmol/min/mg (after 5.67fold purification, using benzylalcohol as substrate, at 65°C); Saccharolobus solfataricus [Chong 2007]
- 0.2 µmol/min/mg (isoenzyme 3); Rattus norvegicus [Julia 1987]
- 0.2 µmol/min/mg (substrates 1,3-propanediol and NAD+, pH 9.0, 60°C, recombinant enzyme); Oenococcus oeni [Elleuche 2013]
- 0.2 µmol/min/mg (substrates acetaldehyde and NADH, pH 8.0, 60°C, recombinant enzyme); Oenococcus oeni [Elleuche 2013]
- 0.22 µmol/min/mg (crude extract, at pH 10.0); Sulfolobus sp. [Cannio 1996]
- 0.225 µmol/min/mg; Picrophilus torridus [Hess 2008]
- 0.25 µmol/min/mg (gene AdhE deletion mutant, cosubstrate NADPH, pH 7.0, 55°C); Thermoanaerobacterium saccharolyticum [Lo 2015]
- 0.3 µmol/min/mg (substrates 1,3-propanediol and NAD+, pH 9.0, 60°C, recombinant enzyme, with NiCl2 addition); Oenococcus oeni [Elleuche 2013]
- 0.44 µmol/min/mg (substrate formaldehyde, pH 7.0, 30°C); Saccharomyces cerevisiae [Wang 2017]
- 0.47 µmol/min/mg (substrate furfural, pH 7.0, 30°C); Saccharomyces cerevisiae [Wang 2017]
- 0.5 µmol/min/mg (purified mutant enzyme W95L, using benzyl alcohol as substrate, in 0.1 M glycine-NaOH buffer (pH 10.5), at 65°C); Saccharolobus solfataricus [Pennacchio 2009]
- 0.6 µmol/min/mg; Homo sapiens [Wagner 1984]
- 0.62 µmol/min/mg; Saara hardwickii [Hjelmqvist 1996]
- 0.62 µmol/min/mg (isoenzyme 2); Rattus norvegicus [Julia 1987]
- 0.64 µmol/min/mg (wild type enzyme, crude extract, at 65°C); Saccharolobus solfataricus [Raia 2001]
- 0.65 µmol/min/mg; Homo sapiens [Pares 1981]
- 0.68 µmol/min/mg (wild-type, cosubstrate NADPH, pH 7.0, 55°C); Thermoanaerobacterium saccharolyticum [Lo 2015]
- 0.74 µmol/min/mg (pH 7.0, 30°C, substrate 3.methylbutanal with NADPH); Saccharomyces cerevisiae [Ouyang 2021]
- 0.75 µmol/min/mg (purified enzyme, using benzylalcohol as substrate, at 80°C); Saccharolobus solfataricus [Chong 2007]
- 0.78 µmol/min/mg (crude extract, at pH 10.0); Saccharolobus solfataricus [Cannio 1996]
- 1.1 µmol/min/mg (substrates ethanol and NAD+, pH 9.0, 60°C, recombinant enzyme); Oenococcus oeni [Elleuche 2013]
- 1.12 µmol/min/mg (pH 7.0, 30°C, substrate benzaldehyde with NADPH); Saccharomyces cerevisiae [Ouyang 2021]
- 1.14 µmol/min/mg (ADH-2); Rattus norvegicus [Julia 1987]
- 1.14 µmol/min/mg (pH 10.5, 50°C); Sulfurisphaera tokodaii [Yanai 2009]
- 1.28 µmol/min/mg (purified enzyme); Thermomicrobium roseum [Yoon 2002]
- 1.3 µmol/min/mg; Homo sapiens [Bosron 1977]
- 1.3 µmol/min/mg (ADH-3); Rattus norvegicus [Julia 1987]
- 1.36 µmol/min/mg (isoenzyme A2); Mus musculus [Algar 1983]
- 1.47 µmol/min/mg; Homo sapiens [Ditlow 1984]
- 1.52 µmol/min/mg (wild-type, cosubstrate NADH, pH 7.0, 55°C); Thermoanaerobacterium saccharolyticum [Lo 2015]
- 1.7 µmol/min/mg (cofactor NAD+, pH 7.0, 30°C); Citrobacter sp. [Tsuji 2016a]
- 1.7 µmol/min/mg (purified native enzyme, pH 7.0, 30°C, ethanol oxidation with NAD+); Citrobacter sp. S-77 [Tsuji 2016b]
- 1.74 µmol/min/mg (pH 7.0, 30°C, substrate 5-hydroxymethylfurfural with NADH); Saccharomyces cerevisiae [Ouyang 2021]
- 10.1 µmol/min/mg (after 12.9fold purification, at pH 10.0); Saccharolobus solfataricus [Cannio 1996]
- 10.3 µmol/min/mg; Leifsonia sp. [Inoue 2005]
- 108 µmol/min/mg (substrate butan-2,3-diol, maximal specific activity detected in oxidation reaction, 70°C, pH 8.8); Pyrococcus furiosus [Machielsen 2006]
- 11.4 µmol/min/mg (recombinant enzyme, crude Escherichia coli cell extract, substrate ethyl 4-chloro-3-oxobutanoate, pH 7.0, 30°C); Komagataeibacter xylinus [Shah 2018]
- 15 µmol/min/mg (crude enzyme, after heat treatment at 75°C for 20 min); Thermus sp. [Hoellrigl 2008]
- 151.1 µmol/min/mg; Thermus thermophilus [Pennacchio 2008]
- 17.17 µmol/min/mg; Petroselinum crispum [Liang 1990]
- 17.6 µmol/min/mg (crude extract Ta1316 ADH with ethanol as a substrate, at pH 5.0 and 75°C); Thermoplasma acidophilum [Marino-Marmolejo 2009]
- 18.6 µmol/min/mg (purified mutant enzyme W95L/N249Y, using benzyl alcohol as substrate, in 0.1 M glycine-NaOH buffer (pH 10.5), at 65°C); Saccharolobus solfataricus [Pennacchio 2009]
- 190.86 µmol/min/mg (pH 7.0, 30°C, substrate acetaldehyde with NADH); Saccharomyces cerevisiae [Ouyang 2021]
- 196.3 µmol/min/mg; Sporotrichum pulverulentum [Rudge 1986]
- 2 µmol/min/mg; Equus caballus [Andersson 1982]
- 2-2.5 µmol/min/mg (substrate diacetyl-acetoin, maximal specific activity detected in reduction reaction, 70°C, pH 6.1); Pyrococcus furiosus [Machielsen 2006]
- 2.1 µmol/min/mg (isoenzyme AA-ADH); Mesocricetus auratus [Keung 1996]
- 2.3 µmol/min/mg; Methylorubrum extorquens [Koutsompogeras 2006]
- 2.5 µmol/min/mg; Fragaria x ananassa [Koutsompogeras 2006]
- 2.5 µmol/min/mg (isoenzyme BB-ADH); Mesocricetus auratus [Keung 1996]
- 2.6 µmol/min/mg (in Tris-HCl buffer (pH 7.6), 5 mM dithiothreitol, 0.2 mM NADH, and 10 mM acetaldehyde at 65°C); Thermoanaerobacter ethanolicus [Peng 2008]
- 2.69 µmol/min/mg; Oryctolagus cuniculus [Hoshino 1985]
- 2.88 µmol/min/mg (after 12.9fold purification, at pH 10.0); Sulfolobus sp. [Cannio 1996]
- 20.6 µmol/min/mg (after 1.4fold purifictaion); Thermus sp. [Hoellrigl 2008]
- 26.1 µmol/min/mg (mutant enzyme N249Y, at 65°C); Saccharolobus solfataricus [Giordano 1999]
- 27.6 µmol/min/mg (purified native enzyme, pH 6.5, 30°C); [Candida] maris [Kawano 2011]
- 3.12 µmol/min/mg; Devosia riboflavina [Kizaki 2008]
- 3.2 µmol/min/mg (reduction of 3-oxo-5beta-androstan-17beta-ol); Equus caballus [Ryzewski 1977]
- 3.3 µmol/min/mg; Homo sapiens [Woronick 1975]
- 3.92 µmol/min/mg; Saccharolobus solfataricus [Rella 1987]
- 31 µmol/min/mg; Magnusiomyces capitatus [Yamada-Onodera 2007]
- 31.8 µmol/min/mg; Megalodesulfovibrio gigas [Hensgens 1993]
- 32.5 µmol/min/mg (ADH-1); Rattus norvegicus [Julia 1987]
- 361 µmol/min/mg (purified ADH II); Acetobacter pasteurianus [Chinnawirotpisan 2003]
- 4 µmol/min/mg; Mesocricetus auratus [Keung 1988]
- 4.03 µmol/min/mg (recombinant wild type enzyme, after 6fold purification, at 65°C); Saccharolobus solfataricus [Raia 2001]
- 4.1 µmol/min/mg (wild type enzyme, at 65°C); Saccharolobus solfataricus [Giordano 1999]
- 4.2 µmol/min/mg (purified wild type enzyme, using benzyl alcohol as substrate, in 0.1 M glycine-NaOH buffer (pH 10.5), at 65°C); Saccharolobus solfataricus [Pennacchio 2009]
- 4.2 µmol/min/mg (reduction of cyclohexanone); Equus caballus [Ryzewski 1977]
- 4.3 µmol/min/mg (recombinant enzyme, crude Escherichia coli cell extract, substrate ethyl 4-chloro-3-oxobutanoate, pH 7.0, 30°C); Aminobacter aminovorans [Shah 2018]
- 4.5 µmol/min/mg (wild type recombinant enzyme, after 450fold purification, at 65°C); Saccharolobus solfataricus [Ammendola 1995]
- 4.75 µmol/min/mg (purified recombinant enzyme, pH 6.5, 50°C); Carboxydothermus hydrogenoformans [Zhou 2013]
- 42.7 µmol/min/mg (purified recombinant His-tagged wild-type enzyme, pH 7.5, temperature not specified in the publication, aldehyde formation); Arabidopsis thaliana [Dumont 2018]
- 43 µmol/min/mg; Flavobacterium frigidimaris [Kazuoka 2007]
- 43 µmol/min/mg (mutant enzyme N249Y, after 6fold purification, at 65°C); Saccharolobus solfataricus [Raia 2001]
- 447.6 µmol/min/mg (substrate ethanol, pH 8, 60°C); Geobacillus thermodenitrificans [Liu 2009]
- 470 µmol/min/mg (enzyme form ADHII); Zymomonas mobilis [Kinoshita 1985]
- 49.3 µmol/min/mg; Candida sp. (in: Saccharomycetales) [Yabe 1992]
- 5.05 µmol/min/mg (pH 7.0, 30°C, substrate furfural with NADH); Saccharomyces cerevisiae [Ouyang 2021]
- 5.18 µmol/min/mg (pH 6.7, 30°C, mutant enzyme S109P/L116S/Y294C); Saccharomyces cerevisiae [Laadan 2008]
- 5.2 µmol/min/mg (mutant recombinant enzyme E97C, after 260fold purification, at 65°C); Saccharolobus solfataricus [Ammendola 1995]
- 5.3 µmol/min/mg; Saccharolobus solfataricus [Ammendola 1992]
- 5.7 µmol/min/mg (recombinant enzyme, crude Escherichia coli cell extract, substrate ethyl 4-chloro-3-oxobutanoate, pH 7.0, 30°C); Gluconacetobacter diazotrophicus [Shah 2018]
- 55 µmol/min/mg; Drosophila melanogaster [Lee 1982]
- 55900 µmol/min/mg; Triticum monococcum [Langston 1979]
- 597 µmol/min/mg (purified ADH I); Acetobacter pasteurianus [Chinnawirotpisan 2003]
- 6.3 µmol/min/mg (recombinant enzyme, crude Escherichia coli cell extract, substrate ethyl 4-chloro-3-oxobutanoate, pH 7.0, 30°C); Acetobacter senegalensis [Shah 2018]
- 6.5 µmol/min/mg (substrate glycolaldehyde, pH 7.0, 30°C); Saccharomyces cerevisiae [Wang 2017]
- 6.6 µmol/min/mg (pH 5.5, 65°C); Sulfolobus acidocaldarius [Pennacchio 2010a]
- 628.7 µmol/min/mg (purified Ta1316 ADH with ethanol as a substrate, at pH 5.0 and 75°C); Thermoplasma acidophilum [Marino-Marmolejo 2009]
- 64 µmol/min/mg (isoenzyme C2); Mus musculus [Algar 1983]
- 65 µmol/min/mg (mutant enzyme Adh1-1S1108); Zea mays [Osterman 1993]
- 66 µmol/min/mg (recombinant enzyme, crude Escherichia coli cell extract, substrate ethyl 4-chloro-3-oxobutanoate, pH 7.0, 30°C); Acetobacter aceti [Shah 2018]
- 7.68 µmol/min/mg (wild-type, cosubstrate NADH, pH 7.0, 55°C); Acetivibrio thermocellus [Lo 2015]
- 70 µmol/min/mg (wild-type enzyme Adh1-1S); Zea mays [Osterman 1993]
- 70.8 µmol/min/mg (purified recombinant His-tagged mutant C243S, pH 7.5, temperature not specified in the publication, aldehyde formation); Arabidopsis thaliana [Dumont 2018]
- 79.1 µmol/min/mg; Meyerozyma guilliermondii [Indrati 1992]
- 79.6 µmol/min/mg (substrate butan-1-ol, pH 6.5, 60°C); Kangiella koreensis [Hong 2015]
- 8.08 µmol/min/mg (isoenzyme B2); Mus musculus [Algar 1983]
- 9.64 µmol/min/mg (pH 7.0, 30°C, substrate glycolaldehyde with NADH); Saccharomyces cerevisiae [Ouyang 2021]
- 9.9 µmol/min/mg (recombinant enzyme, crude Escherichia coli cell extract, substrate ethyl 4-chloro-3-oxobutanoate, pH 7.0, 30°C); Komagataeibacter medellinensis [Shah 2018]
- 93 µmol/min/mg (enzyme form ADHI); Zymomonas mobilis [Kinoshita 1985]

Function:
- ADH1 molecular modeling and molecular dynamics simulations, and comparison to rat ADH5 enzyme, overview; Homo sapiens [Ostberg 2013]
- ADH5 molecular modeling and molecular dynamics simulations, and comparison to human ADH1 enzyme, overview; Rattus norvegicus [Ostberg 2013]
- docking studies suggest that the enzyme might have several active sites for different substrates, homology structure modeling, and detailed ligand molecular interaction analysis/molecular docking analysis using the template crystal structure with PDB ID 6C49, overview; Synechocystis sp. PCC 6803 [Haghighi 2020]
- filamentation of the bacterial bifunctional alcohol/aldehyde dehydrogenase AdhE is essential for substrate channeling and enzymatic regulation. Incubation with NAD+ and Fe2+ is sufficient to extend the filaments. The addition of coenzyme A does not impair the conformational change triggered by NAD+ and Fe2+. In the same conditions, NADH and Fe2+ are not able to trigger a conformational change from the compact to the extended form. Comparison of the structure of AdhE in its extended conformation with monofunctional ADH and AlDH enzymes, overview. The substrate/product channels of both the AlDH and ADH domains lead to the two cavities located at the AlDH-ADH interfaces within the AdhE dimer. The loops 2 and 3 seal this cavity by mediating the interactions between the AlDH and ADH domains. This allows a direct channeling between the AlDH and ADH domain active sites; Escherichia coli [Pony 2020]
- high resolution X-ray crystallography of complexes with NADH and alcohols show alternative modes of binding in the active site. Enzyme crystallized with the good substrates NAD+ and 4-methylbenzyl alcohol is found to be an abortive complex of NADH with 4-methylbenzyl alcohol rotated to a non-productive mode as compared to the structures that resemble reactive Michaelis complexes with NAD+ and 2,2,2-trifluoroethanol or 2,3,4,5,6-pentafluorobenzyl alcohol. Crystals prepared with NAD+ and 4-bromobenzyl alcohol also form the abortive complex with NADH. Crystals prepared with NAD+ and the strong inhibitor 1H,1H-heptafluorobutanol also have NADH, and the alcohol is bound in two different conformations that illustrate binding flexibility. Oxidation of 2-methyl-2,4-pentanediol during the crystallization apparently leads to reduction of the NAD+. Kinetic studies show that high concentrations of alcohols can bind to the enzyme-NADH complex and activate or inhibit the enzyme. Models for the Michaelis complexes with NAD+-alcohol and NADH-aldehyde are proposed; Equus caballus [Plapp 2021]
- molecular dynamics simulations of enzyme-substrate interactions in the Michaelis complexes of wild-type ADH-A and Y294F/W295A double mutant. Interdependency between substrate/product and the cofactor in the ternary complex is determined, which directly affects the NADH dissociation rates, therefore, this substrate-coenzyme crosstalk plays a direct role in determining the turnover rates. Molecular dynamics of wild-type ADH-A (PDB ID 3jv7) and the A2 variant (PDB ID 5o8q) in complex with alcohols (R)- and (S)-4-phenyl-2-butanol; Rhodococcus ruber [Enugala 2020]
- six Cys residues are found to be involved in the intrachain disulfide bond formation Cys99, Cys102, Cys105, Cys 113, Cys173, and Cys177. Among the six Cys residues, Cys99, Cys102, Cys105, and Cys 113 are bound to the same structural Zn atom, and Cys 177 is bound to the Zn atom at the catalytic center; Arabidopsis thaliana [Dumont 2018]
- the enzyme's two functional domains are fused into a single polypeptide by a linker amino acid region; Citrobacter sp. S-77 [Tsuji 2016b]
- evolution (alcohol dehydrogenase is a fermentative enzyme that is highly conserved across species, from prokaryotes to fungi, plants, and animals); Glycine max [Komatsu 2011]
- evolution (anti-Prelog NADH-dependent alcohol dehydrogenase enzymes are analysed for their specificity and activity on carbonyl substrates from different classes such as beta-ketoesters, aromatic ketones and aliphatic ketones. Acetobacter aceti ADH is highly active on beta-ketoesters such as methyl or ethyl 3-oxobutanoate, with maximum specific activity (66 U/mg) on ethyl 4-chloro-3-oxobutanoate. While the Acetobacter aceti, Aminobacter aminovorans and Gluconacetobacter diazotrophicus ADH enzymes are more specific for beta-ketoesters, the enzymes from Acetobacter senegalensis, Komagataeibacter xylinus, and Komagataeibacter medellinensis exhibit a broader substrate spectrum with moderate to high preference for acetophenone and its derivatives as well. ADH activity is favoured by the presence of electron-withdrawing halogen substituents F and Cl at para-position on the benzene ring of acetophenone, all the enzymes display significantly reduced activity with 4-bromoacetophenone and exhibit poor activity on the aliphatic substrate pentanone); Acetobacter aceti, Gluconacetobacter diazotrophicus, Komagataeibacter medellinensis, Acetobacter senegalensis, Komagataeibacter xylinus [Shah 2018]
- evolution (anti-Prelog NADH-dependent alcohol dehydrogenase enzymes are analysed for their specificity and activity on carbonyl substrates from different classes such as beta-ketoesters, aromatic ketones and aliphatic ketones. Acetobacter aceti ADH is highly active on beta-ketoesters such as methyl or ethyl 3-oxobutanoate, with maximum specific activity (66 U/mg) on ethyl 4-chloro-3-oxobutanoate. While the Acetobacter aceti, Aminobacter aminovorans, and Gluconacetobacter diazotrophicus ADH enzymes are more specific for beta-ketoesters, the enzymes from Acetobacter senegalensis, Komagataeibacter xylinus, and Komagataeibacter medellinensis exhibit a broader substrate spectrum with moderate to high preference for acetophenone and its derivatives as well. ADH activity is favoured by the presence of electron-withdrawing halogen substituents F and Cl at para-position on the benzene ring of acetophenone, all the enzymes display significantly reduced activity with 4-bromoacetophenone and exhibit poor activity on the aliphatic substrate pentanone); Aminobacter aminovorans [Shah 2018]
- evolution (distribution of ADHE among the five eukaryotic supergroups, overview); Chlamydomonas reinhardtii [Van Lis 2017]
- evolution (the bifunctional AdhE enzyme is conserved in all bacterial kingdoms but also in more phylogenetically distant microorganisms such as green microalgae); Escherichia coli [Pony 2020]
- evolution (the class I type enzyme belongs to the medium-chain alcohol dehydrogenases, structural and evolutionary relationships of the pigeon enzyme, phylogenetic tree, overview); Columba livia [Cederlund 2011]
- evolution (the class III type enzyme belongs to the medium-chain alcohol dehydrogenases, structural and evolutionary relationships of the dogfish enzyme, phylogenetic tree, overview); Scyliorhinus canicula [Cederlund 2011]
- evolution (the enzyme ADH3 belongs to the group III alcohol dehydrogenases); Oenococcus oeni [Elleuche 2013]
- evolution (the enzyme belongs to the quinone oxidoreductase (QOR) subfamily of the medium-chain dehydrogenase/reductase (MDR) family based on the results of amino acid sequence analysis and phylogenetic analysis); Saccharomyces cerevisiae [Ouyang 2021]
- evolution (the enzyme belongs to the short-chain alcohol dehydrogenases); Carboxydothermus hydrogenoformans [Zhou 2013]
- malfunction (Arabidopsis suspension cell cultures show decreased ADH activity upon exposure to H2O2, but not to the thiol oxidizing agent diamide. Purified recombinant ADH shows a significant decrease in the enzyme activity by treatments with H2O2 and diethylamine NONOate (DEA/NO). Treatments leading to the formation of a disulfide bond between ADH and glutathione (protein S-glutathionylation) have no negative effect on the enzyme activity. LC-MS/MS analysis shows that Cys47 and Cys243 can make a stable disulfide bond with glutathione, suggesting redox sensitivity of these residues. Mutation of ADH Cys47 to Ser causes an almost complete loss of the enzyme activity while the Cys243 to Ser mutant have increased specific activity. Incubation of ADH with NAD+ or NADH prevents inhibition of the enzyme by H2O2 or DEA/NO. Binding of ADH with its cofactors may limit availability of Cys residues to redox modifications); Arabidopsis thaliana [Dumont 2018]
- malfunction (alternative binding modes in abortive NADH-alcohol complexes of horse liver alcohol dehydrogenase); Equus caballus [Plapp 2021]
- malfunction (cells with increased ADHE abundance exhibit better survival under dark anoxia); Chlamydomonas reinhardtii [Van Lis 2017]
- malfunction (methylglyoxal accumulation leads to G2-phase arrest by affecting cell growth, ROS production, viability, differentiation, and virulence. Phenotypes of enzyme-deficient cells, overview); Candida albicans [Kwak 2014]
- metabolism (ADHE can be involved either in ethanol production or assimilation, or both, depending upon environmental conditions); Polytomella sp. Pringsheim 198.80 [Atteia 2003]
- metabolism (anaerobic fermentative metabolism of glycerol. Proteome analysis as well as enzyme assays performed in cell-free extracts demonstrate that glycerol is degraded via glyceraldehyde-3-phosphate, which is further metabolized through the lower part of glycolysis leading to formation of mainly ethanol and hydrogen); Anaerobium acetethylicum [Patil 2017]
- metabolism (analysis of the anerobic metabolic routes involving the enzyme in Chlamydomonas reinhardtii, overview); Chlamydomonas reinhardtii [Van Lis 2017]
- metabolism (enzyme is involved in phytol degradation); Rattus norvegicus [Muralidharan 1986]
- metabolism (the enzyme is involved in alginate metabolism); Sphingomonas sp. A1 [Beer 2018]

References:
[Woronick 1975] Woronick, C.L. Alcohol dehydrogenase from human liver (1975), Methods Enzymol., 41B, 369-374.
[Ditlow 1984] Ditlow, C.C.; Holmquist, B.; Morelock, M.M.; Vallee, B.L. Physical and enzymatic properties of a class II alcohol dehydrogenase isozyme of human liver: pi-ADH (1984), Biochemistry, 23, 6363-6368.
[Wagner 1984] Wagner, F.W.; Pares, X.; Holmquist, B.; Vallee, B.L. Physical and enzymatic properties of a class III isozyme of human liver alcohol dehydrogenase: chi-ADH (1984), Biochemistry, 23, 2193-2199.
[Bosron 1977] Bosron, W.F.; Li, T.K. Isolation and characterization of an anodic form of human liver alcohol dehydrogenase (1977), Biochem. Biophys. Res. Commun., 74, 85-91.
[Pares 1981] Pares, X.; Vallee, B.L. New human liver alcohol dehydrogenase forms with unique kinetic characteristics (1981), Biochem. Biophys. Res. Commun., 98, 122-130.
[Andersson 1982] Andersson, L.; Mosbach, K. Alcohol dehydrogenase from horse liver by affinity chromatography (1982), Methods Enzymol., 89, 435-445.
[Ryzewski 1977] Ryzewski, C.N.; Pietruszko, R. Horse liver alcohol dehydrogenase SS: purification and characterization of the homogenous isoenzyme (1977), Arch. Biochem. Biophys., 183, 73-82.
[Hoshino 1985] Hoshino, T.; Ishigura, I.; Ohta, Y. Rabbit liver alcohol dehydrogenase: purification and properties (1985), J. Biochem., 97, 1163-1172.
[Keung 1988] Keung, W.M. A genuine organ specific alcohol dehydrogenase from hamster testes: isolation, characterization and developmental changes (1988), Biochem. Biophys. Res. Commun., 156, 38-45.
[Algar 1983] Algar, E.M.; Seeley, T.L.; Holmes, R.S. Purification and molecular properties of mouse alcohol dehydrogenase isozymes (1983), Eur. J. Biochem., 137, 139-147.
[Julia 1987] Julia, P.; Farres, J.; Pares, X. Characterization of three isoenzymes of rat alcohol dehydrogenase. Tissue distribution and physical and enzymatic properties (1987), Eur. J. Biochem., 162, 179-189.
[Hjelmqvist 1996] Hjelmqvist, L.; Shafqqat, J.; Siddiqi, A.R.; Joernvall, H. Linking of isoenzyme and class variability patterns in the emergence of novel alcohol dehydrogenase functions. Characterization of isozymes in Uromastix hardwickii (1996), Eur. J. Biochem., 236, 563-570.
[Lee 1982] Lee, C.Y. Alcohol dehydrogenase from Drosophila melanogaster (1982), Methods Enzymol., 89, 445-450.
[Rella 1987] Rella, R.; Raia, C.A.; Pensa, M.; Pisani, F.M.; Gambacorta, A.; de Rosa, M.; Rossi, M. A novel archaebacterial NAD+-dependent alcohol dehydrogenase. Purification and properties (1987), Eur. J. Biochem., 167, 475-479.
[Kinoshita 1985] Kinoshita, S.; Kakizono, T.; Kadota, K.; Das, K.; Taguchi, H. Purification of two alcohol dehydrogenases from Zymomonas mobilis and their properties (1985), Appl. Microbiol. Biotechnol., 22, 249-254.
[Ammendola 1992] Ammendola, S.; Raia, C.A.; Caruso, C.; Camardella, L.; D'Auria, S.; De Rosa, M.; Rossi, M. Thermostable NAD(+)-dependent alcohol dehydrogenase from Sulfolobus solfataricus: gene and protein sequence determination and relationship to other alcohol dehydrogenases (1992), Biochemistry, 31, 12514-12523.
[Liang 1990] Liang, Z.Q.; Hayase, F.; Nishimura, T.; Kato, H. Purification and characterization of NAD-dependent alcohol dehydrogenase and NADH-dependent 2-oxoaldehyde reductase from parsley (1990), Agric. Biol. Chem., 54, 1717-1719.
[Langston 1979] Langston, P.J.; Hart, G.E.; Pace, C.N. Purification and partial characterization of alcohol dehydrogenase from wheat (1979), Arch. Biochem. Biophys., 196, 611-618.
[Yabe 1992] Yabe, M.; Shitara, K.; Kawashima, J.; Shinoyama, H.; Ando, A.; Fujii, T. Purification and properties of an alcohol dehydrogenase isozyme from a methanol-using yeast, Candida sp. N-16 (1992), Biosci. Biotechnol. Biochem., 56, 338-339.
[Rudge 1986] Rudge, J.; Bickerstaff, G.F. Purification and properties of an alcohol dehydrogenase from Sporotrichum pulverulentum (1986), Enzyme Microb. Technol., 8, 120-124.
[Indrati 1992] Indrati, R.; Ohita, Y. Purification and properties of alcohol dehydrogenase from a mutant strain of Candida guilliermondii (1992), Can. J. Microbiol., 38, 953-957.
[Keung 1996] Keung, W.M. Isolation and characterization of three alcohol dehydrogenase isozymes from Syrian golden hamster (1996), Alcohol. Clin. Exp. Res., 20, 213-220.
[Osterman 1993] Osterman, J.C.; Chiang, Y.; Markwell, J. Characterization of mutation-induced changes in the maize (Zea mays L.) ADH1-1S1108 alcohol dehydrogenase (1993), Biochem. Genet., 31, 497-506.
[Hensgens 1993] Hensgens, C.M.H.; Vonck, J.; van Beeumen, J.; Bruggen, E.F.J.; Hansen, T.A. Purification and characterization of an oxygen-labile, NAD-dependent alcohol dehydrogenase from Desulfovibrio gigas (1993), J. Bacteriol., 175, 2859-2863.
[Chinnawirotpisan 2003] Chinnawirotpisan, P.; Matsushita, K.; Toyama, H.; Adachi, O.; Limtong, S.; Theeragool, G. Purification and characterization of two NAD-dependent alcohol dehydrogenases (ADHs) induced in the quinoprotein ADH-deficient mutant of Acetobacter pasteurianus SKU1108 (2003), Biosci. Biotechnol. Biochem., 67, 958-965.
[Yoon 2002] Yoon, S.Y.; Noh, H.S.; Kim, E.H.; Kong, K.H. The highly stable alcohol dehydrogenase of Thermomicrobium roseum: purification and molecular characterization (2002), Comp. Biochem. Physiol. B, 132, 415-422.
[Rosell 2003] Rosell, A.; Valencia, E.; Ochoa, W.F.; Fita, I.; Pares, X.; Farres, J. Complete reversal of coenzyme specificity by concerted mutation of three consecutive residues in alcohol dehydrogenase (2003), J. Biol. Chem., 278, 40573-40580.
[Avila 2002] Avila, E.E.; Martinez-Alcaraz, E.R.; Barbosa-Sabanero, G.; Rivera-Baron, E.I.; Arias-Negrete, S.; Zazueta-Sandoval, R. Subcellular localization of the NAD+-dependent alcohol dehydrogenase in Entamoeba histolytica trophozoites (2002), J. Parasitol., 88, 217-222.
[Inoue 2005] Inoue, K.; Makino, Y.; Itoh, N. Purification and characterization of a novel alcohol dehydrogenase from Leifsonia sp. strain S749: a promising biocatalyst for an asymmetric hydrogen transfer bioreduction (2005), Appl. Environ. Microbiol., 71, 3633-3641.
[Machielsen 2006] Machielsen, R.; Uria, A.R.; Kengen, S.W.; van der Oost, J. Production and characterization of a thermostable alcohol dehydrogenase that belongs to the aldo-keto reductase uperfamily (2006), Appl. Environ. Microbiol., 72, 233-238.
[Kazuoka 2007] Kazuoka, T.; Oikawa, T.; Muraoka, I.; Kuroda, S.; Soda, K. A cold-active and thermostable alcohol dehydrogenase of a psychrotorelant from Antarctic seawater, Flavobacterium frigidimaris KUC-1 (2007), Extremophiles, 11, 257-267.
[Koutsompogeras 2006] Koutsompogeras, P.; Kyriacou, A.; Zabetakis, I. Characterizing NAD-dependent alcohol dehydrogenase enzymes of Methylobacterium extorquens and strawberry (Fragaria x ananassa cv. Elsanta) (2006), J. Agric. Food Chem., 54, 235-242.
[Giordano 1999] Giordano, A.; Cannio, R.; La Cara, F.; Bartolucci, S.; Rossi, M.; Raia, C.A. Asn249Tyr substitution at the coenzyme binding domain activates Sulfolobus solfataricus alcohol dehydrogenase and increases its thermal stability. (1999), Biochemistry, 38, 3043-3054.
[Cannio 1996] Cannio, R.; Fiorentino, G.; Carpinelli, P.; Rossi, M.; Bartolucci, S. Cloning and overexpression in Escherichia coli of the genes encoding NAD-dependent alcohol dehydrogenase from two Sulfolobus species (1996), J. Bacteriol., 178, 301-305.
[Chong 2007] Chong, P.K.; Burja, A.M.; Radianingtyas, H.; Fazeli, A.; Wright, P.C. Proteome and transcriptional analysis of ethanol-grown Sulfolobus solfataricus P2 reveals ADH2, a potential alcohol dehydrogenase (2007), J. Proteome Res., 6, 3985-3994.
[Raia 2001] Raia, C.A.; Giordano, A.; Rossi, M. Alcohol dehydrogenase from Sulfolobus solfataricus (2001), Methods Enzymol., 331, 176-195.
[Ammendola 1995] Ammendola, S.; Raucci, G.; Incani, O.; Mele, A.; Tramontano, A.; Wallace, A. Replacing the glutamate ligand in the structural zinc site of Sulfolobus solfataricus alcohol dehydrogenase with a cysteine decreases thermostability. (1995), Protein Eng., 8, 31-37.
[Pennacchio 2008] Pennacchio, A.; Pucci, B.; Secundo, F.; La Cara, F.; Rossi, M.; Raia, C.A. Purification and characterization of a novel recombinant highly enantioselective short-chain NAD(H)-dependent alcohol dehydrogenase from Thermus thermophilus (2008), Appl. Environ. Microbiol., 74, 3949-3958.
[Hess 2008] Hess, M.; Antranikian, G. Archaeal alcohol dehydrogenase active at increased temperatures and in the presence of organic solvents (2008), Appl. Microbiol. Biotechnol., 77, 1003-1013.
[Yamada-Onodera 2007] Yamada-Onodera, K.; Fukui, M.; Tani, Y. Purification and characterization of alcohol dehydrogenase reducing N-benzyl-3-pyrrolidinone from Geotrichum capitatum (2007), J. Biosci. Bioeng., 103, 174-178.
[Kizaki 2008] Kizaki, N.; Yasohara, Y.; Nagashima, N.; Hasegawa, J. Characterization of novel alcohol dehydrogenase of Devosia riboflavina involved in stereoselective reduction of 3-pyrrolidinone derivatives (2008), J. Mol. Catal. B, 51, 73-80.
[Laadan 2008] Laadan, B.; Almeida, J.R.; Radstroem, P.; Hahn-Haegerdal, B.; Gorwa-Grauslund, M. Identification of an NADH-dependent 5-hydroxymethylfurfural-reducing alcohol dehydrogenase in Saccharomyces cerevisiae (2008), Yeast, 25, 191-198.
[Peng 2008] Peng, H.; Wu, G.; Shao, W. The aldehyde/alcohol dehydrogenase (AdhE) in relation to the ethanol formation in Thermoanaerobacter ethanolicus JW200 (2008), Anaerobe, 14, 125-127.
[Hoellrigl 2008] Hoellrigl, V.; Hollmann, F.; Kleeb, A.C.; Buehler, K.; Schmid, A. TADH, the thermostable alcohol dehydrogenase from Thermus sp. ATN1: a versatile new biocatalyst for organic synthesis (2008), Appl. Microbiol. Biotechnol., 81, 263-273.
[Pennacchio 2009] Pennacchio, A.; Esposito, L.; Zagari, A.; Rossi, M.; Raia, C.A. Role of Tryptophan 95 in substrate specificity and structural stability of Sulfolobus solfataricus alcohol dehydrogenase (2009), Extremophiles, 13, 751-761.
[Marino-Marmolejo 2009] Marino-Marmolejo, E.N.; De Leon-Rodriguez, A.; de la Rosa, A.P.; Santos, L. Heterologous expression and characterization of an alcohol dehydrogenase from the archeon Thermoplasma acidophilum (2009), Mol. Biotechnol., 42, 61-67.
[Yanai 2009] Yanai, H.; Doi, K.; Ohshima, T. Sulfolobus tokodaii ST0053 produces a novel thermostable, NAD-dependent medium-chain alcohol dehydrogenase (2009), Appl. Environ. Microbiol., 75, 1758-1763.
[Pennacchio 2010a] Pennacchio, A.; Giordano, A.; Pucci, B.; Rossi, M.; Raia, C.A. Biochemical characterization of a recombinant short-chain NAD(H)-dependent dehydrogenase/reductase from Sulfolobus acidocaldarius (2010), Extremophiles, 14, 193-204.
[Elleuche 2013] Elleuche, S.; Fodor, K.; Klippel, B.; von der Heyde, A.; Wilmanns, M.; Antranikian, G. Structural and biochemical characterisation of a NAD+-dependent alcohol dehydrogenase from Oenococcus oeni as a new model molecule for industrial biotechnology applications (2013), Appl. Microbiol. Biotechnol., 97, 8963-8975.
[Muralidharan 1986] Muralidharan, F.N.; Muralidharan, V.B. Characterization of phytol-phytanate conversion activity in rat liver (1986), Biochim. Biophys. Acta, 883, 54-62.
[Kawano 2011] Kawano, S.; Yano, M.; Hasegawa, J.; Yasohara, Y. Purification and characterization of an NADH-dependent alcohol dehydrogenase from Candida maris for the synthesis of optically active 1-(pyridyl)ethanol derivatives (2011), Biosci. Biotechnol. Biochem., 75, 1055-1060.
[Zhou 2013] Zhou, S.; Zhang, S.C.; Lai, D.Y.; Zhang, S.L.; Chen, Z.M. Biocatalytic characterization of a short-chain alcohol dehydrogenase with broad substrate specificity from thermophilic Carboxydothermus hydrogenoformans (2013), Biotechnol. Lett., 35, 359-365.
[Cederlund 2011] Cederlund, E.; Hedlund, J.; Hjelmqvist, L.; Jonsson, A.; Shafqat, J.; Norin, A.; Keung, W.M.; Persson, B.; Joernvall, H. Characterization of new medium-chain alcohol dehydrogenases adds resolution to duplications of the class I/III and the sub-class I genes (2011), Chem. Biol. Interact., 191, 8-13.
[Ostberg 2013] Ostberg, L.J.; Stroemberg, P.; Hedberg, J.J.; Persson, B.; Hoeoeg, J.O. Analysis of mammalian alcohol dehydrogenase 5 (ADH5): Characterisation of rat ADH5 with comparisons to the corresponding human variant (2013), Chem. Biol. Interact., 202, 97-103.
[Komatsu 2011] Komatsu, S.; Deschamps, T.; Thibaut, D.; Hiraga, S.; Kato, M.; Chiba, M.; Hashiguchi, A.; Tougou, M.; Shimamura, S.; Yasue, H. Characterization of a novel flooding stress-responsive alcohol dehydrogenase expressed in soybean roots (2011), Plant Mol. Biol., 77, 309-322.
[Lo 2015] Lo, J.; Zheng, T.; Hon, S.; Olson, D.G.; Lynd, L.R. The bifunctional alcohol and aldehyde dehydrogenase gene, adhE, is necessary for ethanol production in Clostridium thermocellum and Thermoanaerobacterium saccharolyticum (2015), J. Bacteriol., 197, 1386-1393.
[Hong 2015] Hong, S.H.; Ngo, H.P.; Kang, L.W.; Oh, D.K. Characterization of alcohol dehydrogenase from Kangiella koreensis and its application to production of all-trans-retinol (2015), Biotechnol. Lett., 37, 849-856.
[Tsuji 2016a] Tsuji, K.; Yoon, K.S.; Ogo, S. Biochemical characterization of a bifunctional acetaldehyde-alcohol dehydrogenase purified from a facultative anaerobic bacterium Citrobacter sp. S-77 (2016), J. Biosci. Bioeng., 121, 253-258.
[Atteia 2003] Atteia, A.; van Lis, R.; Mendoza-Hernández, G.; Henze, K.; Martin, W.; Riveros-Rosas, H.; González-Halphen, D. Bifunctional aldehyde/alcohol dehydrogenase (ADHE) in chlorophyte algal mitochondria (2003), Plant Mol. Biol., 53, 175-188.
[Wang 2017] Wang, H.; Xiao, D.; Zhou, C.; Wang, L.; Wu, L.; Lu, Y.; Xiang, Q.; Zhao, K.; Li, X.; Ma, M. YLL056C from Saccharomyces cerevisiae encodes a novel protein with aldehyde reductase activity (2017), Appl. Microbiol. Biotechnol., 101, 4507-4520.
[Kwak 2014] Kwak, M.K.; Ku, M.; Kang, S.O. NAD+-linked alcohol dehydrogenase 1 regulates methylglyoxal concentration in Candida albicans (2014), FEBS Lett., 588, 1144-1153 .
[Tsuji 2016b] Tsuji, K.; Yoon, K.S.; Ogo, S. Biochemical characterization of a bifunctional acetaldehyde-alcohol dehydrogenase purified from a facultative anaerobic bacterium Citrobacter sp. S-77 (2016), J. Biosci. Bioeng., 121, 253-258 .
[Beer 2018] Beer, B.; Pick, A.; Doering, M.; Lommes, P.; Sieber, V. Substrate scope of a dehydrogenase from Sphingomonas species A1 and its potential application in the synthesis of rare sugars and sugar derivatives (2018), Microb. Biotechnol., 11, 747-758 .
[Patil 2017] Patil, Y.; Junghare, M.; Müller, N. Fermentation of glycerol by Anaerobium acetethylicum and its potential use in biofuel production (2017), Microb. Biotechnol., 10, 203-217 .
[Enugala 2020] Enugala, T.; Morato, M.; Kamerlin, S.; Widersten, M. The role of substrate-coenzyme crosstalk in determining turnover rates in Rhodococcus ruber alcohol dehydrogenase (2020), ACS Catal., 10, 9115-9128 .
[Haghighi 2020] Haghighi, O.; Moradi, M. In silico study of the structure and ligand interactions of alcohol dehydrogenase from cyanobacterium Synechocystis sp. PCC 6803 as a key enzyme for biofuel production (2020), Appl. Biochem. Biotechnol., 192, 1346-1367 .
[Plapp 2021] Plapp, B.; Subramanian, R. Alternative binding modes in abortive NADH-alcohol complexes of horse liver alcohol dehydrogenase (2021), Arch. Biochem. Biophys., 701, 108825 .
[Dumont 2018] Dumont, S.; Bykova, N.V.; Khaou, A.; Besserour, Y.; Dorval, M.; Rivoal, J. Arabidopsis thaliana alcohol dehydrogenase is differently affected by several redox modifications (2018), PLoS ONE, 13, e0204530 .
[Shah 2018] Shah, S.; Agera, R.; Sharma, P.; Sunder, A.; Bajwa, H.; James, H.; Gaikaiwari, R.; Wangikar, P. Development of biotransformation process for asymmetric reduction with novel anti-Prelog NADH-dependent alcohol dehydrogenases (2018), Process Biochem., 70, 71-78 .
[Van Lis 2017] Van Lis, R.; Popek, M.; Coute, Y.; Kosta, A.; Drapier, D.; Nitschke, W.; Atteia, A. Concerted up-regulation of aldehyde/alcohol dehydrogenase (ADHE) and starch in Chlamydomonas reinhardtii increases survival under dark anoxia (2017), J. Biol. Chem., 292, 2395-2410 .
[Ouyang 2021] Ouyang, Y.; Li, Q.; Kuang, X.; Wang, H.; Wu, J.; Ayepa, E.; Chen, H.; Abrha, G.; Zhang, Z.; Li, X.; Ma, M. YMR152W from Saccharomyces cerevisiae encoding a novel aldehyde reductase for detoxification of aldehydes derived from lignocellulosic biomass (2021), J. Biosci. Bioeng., 131, 39-46 .
[Liu 2009] Liu, X.; Dong, Y.; Zhang, J.; Zhang, A.; Wang, L.; Feng, L. Two novel metal-independent long-chain alkyl alcohol dehydrogenases from Geobacillus thermodenitrificans NG80-2 (2009), Microbiology, 155, 2078-2085 .
[Pony 2020] Pony, P.; Rapisarda, C.; Terradot, L.; Marza, E.; Fronzes, R. Filamentation of the bacterial bi-functional alcohol/aldehyde dehydrogenase AdhE is essential for substrate channeling and enzymatic regulation (2020), Nat. Commun., 11, 1426 .